MNXR96451: Transport of L-Carnosine by the apical PEPT1 amino acid transporters across the brush border cells of the enterocytes of the intestine and renal cells

Reaction: PMF (MNXM01) [side 1] + carnosine (MNXM726951) [side 1] = PMF (MNXM01) [side 2] + carnosine (MNXM726951) [side 2]
Mass and charge balanced. Transport between compartments.

The same reaction in each source database:
- BiGG CARPEPT1tc (Transport of L-Carnosine by the apical PEPT1 amino acid transporters across the brush border cells of the enterocytes of the intestine and renal cells): H+ [cytosol] + L-Carnosine [cytosol] = H+ [extracellular] + L-Carnosine [extracellular]
- Rhea 64404: carnosine(out) + H(+)(out) = carnosine(in) + H(+)(in)
- VMH CARPEPT1tc: h [extracellular] + carnosine [extracellular] => h [cytosol] + carnosine [cytosol]
